NUP205: pathway-derived functional interactions
Reactome functional interaction network. Organism: Homo sapiens.

- NUP205 acts on [activation, catalysis, same complex, shared input] KPNB1, RAN.
- NUP205 acts on [activation, catalysis] KPNA1.
- NUP205 acts on [activation, same complex, shared input] ALYREF, CASC3, EIF4A3, MAGOH, MAGOHB, NCBP1, NCBP2, NXF1, NXF2, NXT1, POLDIP3, RBM8A, RNPS1, SRRM1, UPF3B, XPO1.
- NUP205 acts on [activation, shared input] CDC40, CHTOP, DHX38, SARNP, SLU7, SRSF1, SRSF11, SRSF2, SRSF3, SRSF4, SRSF5, SRSF6, SRSF7, SRSF9, THOC1, THOC2, THOC3, THOC5, THOC6, THOC7, U2AF1, U2AF1L4, U2AF2, ZC3H11A.
- NUP205 acts on [activation] CPSF1, CPSF2, CPSF3, CPSF4, DDX20, EIF4E, FIP1L1, GEMIN2, GEMIN4, GEMIN5, GEMIN6, GEMIN7, GEMIN8, PHAX, SLBP, SMN1, SNRPB, SNRPD1, SNRPD2, SNRPD3, SNRPE, SNRPF, SNRPG, SNUPN, SYMPK, WDR33.
- NUP205 acts on [catalysis, same complex, shared input] RANBP2.
- NUP205 acts on [catalysis, same complex] UBE2I.
- NUP205 acts on [catalysis, same reaction] KPNA2.
- NUP205 acts on [catalysis] AGO2, AURKB, BIRC5, CDCA8, GCK, GCKR, HDAC4, HIKESHI, HNRNPC, HSPA1B, INCENP, IPO8, KPNA3, KPNA4, KPNA5, KPNA7, MDM2, PML, SP100, SUMO1, SUMO2, SUMO3, TOP2A, XPOT.
- NUP205 inhibits (-) [inhibition] IRF3, IRF7.
- NUP205 is acted on by [catalysis] CCNB1, CCNB2, CDK1, NEK6, NEK9.
- NUP205 is functionally linked, without direction, to [same complex, shared input] AAAS, AHCTF1, BANF1, HMGA1, NDC1, NPM1, NUP107, NUP133, NUP153, NUP155, NUP160, NUP188, NUP210, NUP214, NUP35, NUP37, NUP42, NUP43, NUP50, NUP54, NUP58, NUP62, NUP85, NUP88, NUP93, NUP98, POM121, POM121C, PSIP1, RAE1, SEC13, SEH1L, TPR.
- NUP205 is functionally linked, without direction, to [same complex] RANGAP1.
- NUP205 is functionally linked, without direction, to [same reaction] GLE1, PIAS3.
- NUP205 is functionally linked, without direction, to [shared input] DYNC1H1, DYNC1I1, DYNC1I2, DYNC1LI1, DYNC1LI2, DYNLL1, DYNLL2.
- NUP205 is inhibited by (-) [inhibition] ISG15.